Variant: NDUFA11 mutation
KEGG variant 126328v1, Homo sapiens
Type: Loss of function
Gene: NDUFA11  NADH dehydrogenase [ubiquinone] 1 alpha subcomplex subunit 11 isoform 1

[Variations]
- mutations; OmimVar: 612638

[Networks]
- Thermogenesis (nt06529)

[Diseases]
- Mitochondrial complex I deficiency (H00473)

[References]
- Berger I et al. Mitochondrial complex I deficiency caused by a deleterious NDUFA11 mutation. Ann Neurol 63:405-8 (2008) PMID:18306244
